seleno-amino acid biosynthesis (plants)

Organisms with evidence: Escherichia coli str. K-12 substr. MG1655, Arabidopsis thaliana, Streptomyces lavendulae subsp. lavendulae
Source: MetaCyc

Identifier: PWY-6936
Synonyms: Se-amino acid biosynthesis; L-selenocysteine and L-selenomethionine biosynthesis
Pathway class: Other Amino Acid Biosynthesis
Part of: superpathway of seleno-compound metabolism
Expected taxonomic range: Viridiplantae

Steps:
1. L-serine + acetyl-CoA => O-acetyl-L-serine + coenzyme A (EC 2.3.1.30; SERINE-O-ACETTRAN-RXN)
   enzyme: serine acetyltransferase [Escherichia coli], encoded by cysE (b3607); inhibited by glycine (competitive), L-cysteine (competitive), L-alanine, L-serine; located in cytosol
   enzyme: serine acetyltransferase [Arabidopsis thaliana], encoded by SAT1 (At1g55920), SAT1-a (At3g13110)
   enzyme: serine O-acetyltransferase [Streptomyces lavendulae], encoded by dcsE (D2Z028)
   enzyme: serine acetyltransferase [Arabidopsis thaliana], encoded by SAT52 (At5g56760); inhibited by L-cysteine (allosteric)
2. O-acetyl-L-serine + hydrogen selenide => L-selenocysteine + acetate + H+ (EC 2.5.1.47; RXN-12726)
   enzyme: selenocysteine synthase, gene not recorded
3. L-selenocysteine + O-phospho-L-homoserine => phosphate + L-selenocystathionine (EC 2.5.1.-; RXN-12728)
   enzyme: selenocystathione synthase [Arabidopsis thaliana], encoded by CGS1 (At3g01120)
4. L-selenocystathionine + H2O => seleno-L-homocysteine + pyruvate + ammonium (EC 4.4.1.13; RXN-12729)
   enzyme: β L-selenocystathionase, gene not recorded
5. seleno-L-homocysteine + 5-methyltetrahydropteroyl tri-L-glutamate => L-selenomethionine + tetrahydropteroyl tri-L-glutamate (EC 2.1.1.14; RXN-12730)
   no enzyme is linked to this step in the database

Genes (6): cysE, SAT1, dcsE, SAT1-a, SAT52, CGS1
